EC 3.2.2.16, methylthioadenosine nucleosidase (SABIO-RK enzyme)
Other names: S-methyl-5'-thioadenosine adeninehyrolase; 5'-methylthioadenosine nucleosidase; MTA nucleosidase; MeSAdo nucleosidase; methylthioadenosine methylthioribohydrolase
Class: Hydrolases > Glycosidases > Hydrolysing N-glycosyl compounds

Reactions measured:
- H2O + 5'-Deoxy-5'-(methylthio)adenosine <-> Adenine + 5-Methylthio-D-ribose
- H2O + 5'-Methylthioinosine <-> Hypoxanthine + 5-Methylthio-D-ribose